Caption: Biosynthetic pathway of fatty alcohol in Yarrowia lipolytica and Lipomyces starkeyi. The yellow-shaded pathway from fatty acyl-CoA to fatty alcohol indicates the engineered steps for the fatty alcohol synthesis described in this work. ACC acetyl-CoA carboxylase; ACL ATP citrate lyase; G3P glyceraldehyde 3-phosphate; DGA diacylglycerolacyltransferase; DHAP dihydroxyacetone phosphate; F-6-P fructose 6-phosphate; FAS fatty acid synthase; G-6-P glucose 6-phosphate; LPA lysophosphatidic acid; MaFAR fatty acid reductase of Marinobactor aquaeolei VT8; OAA oxaloacetate; PD pyruvate dehydrogenase; PL phospholipid; Pyr pyruvate; TAG triacylglycerol. The diagram is based on summary views of lipid biosynthesis in the recent literature described in the text of this paper
Paper: Fatty alcohol production in Lipomyces starkeyi and Yarrowia lipolytica. Wei Wang, et al. Biotechnol Biofuels. 2016;9:227. PMC5078963, F1
Pathway figure: Biosynthetic pathway of fatty alcohol in Yarrowia lipolytica and Lipomyces starkeyi
